Kinase: ILK (integrin linked kinase)
Species: Homo sapiens
Database: PhosphoSitePlus kinase-substrate dataset
Notation: residue and position, then seven residues on each side, with modifiable residues in lower case

Substrates (6):
- AKT1 (AKT serine/threonine kinase 1): S473 RPHFPQFsysAsGtA in Pkinase_C (in vivo and in vitro)
- MYL12B (myosin light chain 12B): S20 KRPQRAtsNVFAMFD (in vivo and in vitro); T19 KKRPQRAtsNVFAMF (in vitro)
- NACA (nascent polypeptide associated complex subunit alpha): S1906 PELEEQDsTQATTQQ (in vivo and in vitro)
- PPP1R14A (protein phosphatase 1 regulatory inhibitor subunit 14A): T38 QkRHARVtVkYDRRE in PP1_inhibitor (in vitro)
- PPP1R14B (protein phosphatase 1 regulatory inhibitor subunit 14B): T57 VRRQGKVtVkYDRKE in PP1_inhibitor (in vitro)
- PPP1R14C (protein phosphatase 1 regulatory inhibitor subunit 14C): T73 RHQQGKVtVkYDRKE in PP1_inhibitor (in vitro)
